A compound

[Properties]
* Formula: C17H16F3NO2
* Exact mass: 323.1133
* Mol weight: 323.3096

[Classification]
* Pesticides > Pesticides > Fungicides > Amide fungicides

The compound described above: Flutolanil
KEGG compound C18502

[Cross-references]
* CAS: 66332-96-5
* PubChem: 124489176
* ChEBI: 81792
* PDB-CCD: FTN[PDBj]
